Relations of Homo sapiens L-dopaquinone in Recon X, through Pathway Commons
These relations were computed from reaction records, so a cited paper may support only one of the underlying steps.

L-dopaquinone is produced from 5-S-glutathionyl-L-DOPA [PMID 10903891]; L-dopa [PMID 5294951, 10903891]; leucodopachrome [PMID 5294951].
L-dopaquinone is used to produce 5-S-glutathionyl-L-DOPA [PMID 10903891]; L-dopa [PMID 10903891]; leucodopachrome [PMID 5294951, 16743827, 18435614, 18920770].
L-dopaquinone reacts with L-cysteine [PMID 8819121, 8931873]; glutathionate(1-) [PMID 10903891].